PGLS (6-phosphogluconolactonase)
Signalling relations curated in SPIKE. Organism: Homo sapiens.

Interacts with: MDFI (IP) [PMID 16189514, 16713569]; PLSCR1 (IP) [PMID 16189514, 16713569]; EWSR1 (IP) [PMID 16189514, 16713569]